Psph, phosphoserine phosphatase (Rattus norvegicus)

Lipid-related gene in the LIPID MAPS Proteome Database (LMP013244). Gene ID 304429. UniProt Q5M819.

Alternate names: phosphoserine phosphatase; PSP; PSPase; O-phosphoserine phosphohydrolase;
Map Location: 12q13
EC Number: 3.1.3.3
Catalytic Activity: O-phospho-L(or D)-serine + H(2)O = L(or D)- serine + phosphate.
Cofactor: Name=Mg(2+); Xref=ChEBI:CHEBI:18420; Evidence= ; Note=Binds 1 Mg(2+) ion per subunit. ;
Function: Catalyzes the last step in the biosynthesis of serine from carbohydrates. The reaction mechanism proceeds via the formation of a phosphoryl-enzyme intermediates (By similarity)
Pathway: Amino-acid biosynthesis; L-serine biosynthesis; L-serine from 3-phospho-D-glycerate: step 3/3.
Similarity: Belongs to the SerB family
Subunit: Homodimer
KEGG pathways: Biosynthesis of amino acids; Carbon metabolism; Glycine, serine and threonine metabolism; Metabolic pathways; Serine biosynthesis, glycerate-3P => serine
Reactome pathways: Amino acid synthesis and interconversion (transamination); Metabolism; Metabolism of amino acids and derivatives; Serine biosynthesis
GO function: calcium ion binding (ISS); magnesium ion binding (ISS); phosphoserine phosphatase activity (ISS)
GO process: dephosphorylation (IBA); L-serine biosynthetic process (IBA); L-serine metabolic process (ISS); response to mechanical stimulus (IEP); response to nutrient levels (IEP); response to testosterone (IEP)
GO component: cytoplasm (IBA); neuron projection (IDA)
Domains: HAD-like domain; HAD-superfamily hydrolase, subfamily IB, PSPase-like; Phosphoserine phosphatase SerB; Phosphoserine phosphatase, domain 2